Adenosylcobalamin biosynthesis in Burkholderia cenocepacia (strain ATCC BAA-245 / DSM 16553 / LMG 16656 / NCTC 13227 / J2315 / CF5610) (Burkholderia cepacia (strain J2315))

Class: Cofactor biosynthesis

Sub-pathway: cob(II)yrinate a,c-diamide from sirohydrochlorin (anaerobic route)
Step 6 of 10: Cobalt-precorrin-5B C(1)-methyltransferase, gene cbiD (BceJ2315_16910), UniProt B4E9C7, EC 2.1.1.195
  Co-precorrin-5B + S-adenosyl-L-methionine = Co-precorrin-6A + S-adenosyl-L-homocysteine [RHEA:26285]
  Evidence for the pathway: by sequence model
